REC8 (SGD:S000006211)
GO-CAM causal activity model. Organism: Saccharomyces cerevisiae S288C.

Annotated activities:
- REC8 has chromatin binding; occurs in chromosome, centromeric region [direct assay: PMID 23246437]
- REC8 acts in protein localization to chromosome, centromeric region [genetic interaction: PMID 16357219]
- REC8 acts in meiotic DNA double-strand break formation [mutant phenotype: PMID 31617566]
- REC8 acts in meiotic sister chromatid cohesion [mutant phenotype: PMID 10412984]
- REC8 acts in synaptonemal complex assembly [mutant phenotype: PMID 10412984]
- REC8 acts in reciprocal meiotic recombination [mutant phenotype: PMID 10412984]
Other statements:
- REC8 (located in condensed chromosome, centromeric region) [direct assay: PMID 16357219]
- REC8 (located in condensed nuclear chromosome) [direct assay: PMID 16357219]